A compound

Properties
* Formula: C21H24O4
* Exact mass: 340.1675
* Mol weight: 340.41

Name of this compound: Bisphenol A diglycidyl ether
KEGG compound C14348
Also called: 2,2-Bis(4-glycidyloxyphenyl)propane

Cross-references
* CAS: 1675-54-3
* PubChem: 17395348
* NIKKAJI: J14.164J
